Organism: Homo sapiens
Source: CollecTRI2
Regulator class: DNA-binding transcription factor
Content: signed links from curated resources and from text mining of abstracts (ExTRI2); counts in brackets are statements of an increase or a decrease

Activated targets (11):
- BCL2 (BCL2 apoptosis regulator): ExTRI2; PMID 29455107
- CCL22 (C-C motif chemokine ligand 22): ExTRI2; PMID 30896872
- CD69 (CD69 molecule): ExTRI2; PMID 35651622
- FOXP3 (forkhead box P3): ExTRI2, IntAct, NTNU Curated (8 up, 1 down); PMID 20226531, 23365462, 37413709, 29851536, 23428911, 31639448, 26472910, 28362433 and 3 more
- IL10 (interleukin 10): ExTRI2; PMID 31757834
- IL17A (interleukin 17A): ExTRI2; PMID 31639448
- IL2 (interleukin 2): ExTRI2, CytReg (4 up, 3 down); PMID 23275607, 36007246, 37316189
- LNPEP (leucyl and cystinyl aminopeptidase): SIGNOR (2 up, 0 down); PMID 15894523
- LRRC32 (leucine rich repeat containing 32): ExTRI2; PMID 26343373
- RC3H1 (ring finger and CCCH-type domains 1): ExTRI2; PMID 25062971
- TGFB1 (transforming growth factor beta 1): ExTRI2 (2 up, 0 down); PMID 22479644, 26343373

Repressed targets (8):
- ADIPOR1 (adiponectin receptor 1): ExTRI2 (1 up, 1 down); PMID 33256137, 34084174
- CTLA4 (cytotoxic T-lymphocyte associated protein 4): ExTRI2; PMID 34054801
- IFNG (interferon gamma): ExTRI2; PMID 26887815, 31757834
- PDCD1 (programmed cell death 1): ExTRI2 (0 up, 2 down); PMID 29440380, 23337809
- TBX18 (T-box transcription factor 18): ExTRI2; PMID 30071041
- TNFRSF18 (TNF receptor superfamily member 18): ExTRI2; PMID 29440380
- VSNL1 (visinin like 1): ExTRI2 (0 up, 2 down); PMID 31712124
- WDFY1 (WD repeat and FYVE domain containing 1): ExTRI2; PMID 32477064

Targets with no sign in the literature, given a positive sign by the database's default rules (4):
- HOXA9 (homeobox A9): ExTRI2; PMID 30472158
- ICOS (inducible T cell costimulator): ExTRI2; PMID 34475870
- NCR1 (natural cytotoxicity triggering receptor 1): ExTRI2; PMID 26887815
- PPP1R1B (protein phosphatase 1 regulatory inhibitor subunit 1B): ExTRI2; PMID 28289129

Regulator: IKZF2 (IKAROS family zinc finger 2)
